TRNA-queuosine biosynthesis in Staphylococcus carnosus (strain TM300)

Class: tRNA modification

Member: Queuine tRNA-ribosyltransferase, gene tgt (Sca_1250), UniProt B9DNG7, EC 2.4.2.29
  7-aminomethyl-7-carbaguanine + guanosine(34) in tRNA = 7-aminomethyl-7-carbaguanosine(34) in tRNA + guanine [RHEA:24104]
  Cofactors: Zn(2+)
  Function: Catalyzes the base-exchange of a guanine (G) residue with the queuine precursor 7-aminomethyl-7-deazaguanine (PreQ1) at position 34 (anticodon wobble position) in tRNAs with GU(N) anticodons (tRNA-Asp, -Asn, -His and -Tyr). Catalysis occurs through a double-displacement mechanism. The nucleophile active site attacks the C1' of nucleotide 34 to detach the guanine base from the RNA, forming a covalent enzyme-RNA intermediate. The proton acceptor active site deprotonates the incoming PreQ1, allowing a nucleophilic attack on the C1' of the ribose to form the product. After dissociation, two additional enzymatic reactions on the tRNA convert PreQ1 to queuine (Q), resulting in the hypermodified nucleoside queuosine (7-(((4,5-cis-dihydroxy-2-cyclopenten-1-yl)amino)methyl)-7-deazaguanosine).
  Evidence for the pathway: by sequence model
